Reaction: Orotidine 5'-phosphate + Phosphonoformate <-> Orotate + 5-Phospho-alpha-D-ribose 1-phosphonoformate (SABIO-RK)

Salmonella typhimurium: orotate phosphoribosyltransferase (EC 2.4.2.10).
  - Phosphonoformate + Orotidine 5'-phosphate => Orotate + 5-Phospho-alpha-D-ribose 1-phosphonoformate; rate law Inhibition; pH 8, 30 °C; concentration(Phosphonoformate) 0.00025 to 0.02 M, Ki(Phosphonoformate) 0.00022 ± 2e-05 M, concentration(unknown compound) 0 to 2 mg/ml